50S ribosomal protein L11 (rplK, PA4274)

Organism: Pseudomonas aeruginosa PAO1
Location: Outer Membrane Vesicle
General function: cellular protein metabolic process, translation
Specific function: structural constituent of ribosome